# Faah (Fatty-acid amide hydrolase 1, O08914), Mus musculus

Lipid metabolism enzyme curated in SwissLipids (SLP:000001980). Curated reactions: 6.

- H2O + anandamide => ethanolamine + (5Z,8Z,11Z,14Z)-eicosatetraenoate [RHEA:26137]
- H2O + N-(5Z,8Z,11Z,14Z)-eicosatetraenoyl-taurine => (5Z,8Z,11Z,14Z)-eicosatetraenoate + taurine [RHEA:64221]
- H2O + N-(5Z,8Z,11Z,14Z)-eicosatetraenoyl-glycine => (5Z,8Z,11Z,14Z)-eicosatetraenoate + glycine [RHEA:64109]
- H2O + N-(9Z-octadecenoyl)glycine => (9Z)-octadecenoate + glycine [RHEA:51318]
- 1 H2O + 1 N-(9Z-octadecenoyl)-L-serine => 1 (9Z)-octadecenoate + 1 L-serine [RHEA:51353]
- H2O + N-(5Z,8Z,11Z,14Z-eicosatetraenoyl)-L-serine => (5Z,8Z,11Z,14Z)-eicosatetraenoate + L-serine [RHEA:64117]